# BioQ regulon

Organism: Mycobacterium flavescens PYR-GCK
Source: RegPrecise 3
Regulator type: Transcription factor
Regulation mode: repressor
Size: 6 genes in 3 operons
Method: comparative genomics reconstruction; positions are relative to the first gene's start codon

Regulated operons:
- bioB-MAB_2683c-MAB_2682c. Site: CCTGAACGGTGTTCAAG at -61 (score 5.9). Genes: bioB (Mflv_3624): Biotin synthase (EC 2.8.1.6); MAB_2683c (Mflv_3623): hypothetical protein; MAB_2682c (Mflv_3622): hypothetical protein Rv1591.
- bioF-bioD. Site: CCTGAACGGTGTTCAAG at -43 (score 6.1). Genes: bioF (Mflv_3628): 8-amino-7-oxononanoate synthase (EC 2.3.1.47); bioD (Mflv_3627): Dethiobiotin synthetase (EC 6.3.3.3).
- bioQ. Site: CTTGAACACCGTTCAGG at -30 (score 6.1). Genes: bioQ (Mflv_3625): Biotin repressor, TetR family.

Biological process: Biotin biosynthesis
Effector: Biotin
Regulator family: TetR
Regulator locus tag: Mflv_3625
Regulog: BioQ - Mycobacteriaceae
